Parageobacillus thermoglucosidasius NCIMB 11955 genome-scale model (BioModels BIOMD0000001084): 00261 - Monobactam biosynthesis
Organism: Parageobacillus thermoglucosidasius
6 reactions and 8 genes.

1. ATP:L-aspartate 4-phosphotransferase, EC 2.7.2.4
   ATP + L-Aspartate + H+ <-> 4-Phospho-L-aspartate + ADP  (cytosol)
   Genes: RTMO04172 or RTMO04980 or RTMO04534

2. L-Aspartate-4-semialdehyde:NADP+ oxidoreductase (phosphorylating), EC 1.2.1.11
   NADPH + 4-Phospho-L-aspartate <-> L-Aspartate + NADP+ + Orthophosphate  (cytosol)
   Genes: RTMO04535

3. L-aspartate-4-semialdehyde hydro-lyase [adding pyruvate and cyclizing, EC 4.3.3.7
   Pyruvate + L-Aspartate -> H2O + H+ + 4-Hydroxy-2,3,4,5-tetrahydrodipicolinate  (cytosol)
   Genes: RTMO12345

4. 2,3,4,5-tetrahydrodipicolinate:NADP+ 4-oxidoreductase, EC 1.17.1.8
   NADPH + H+ + 4-Hydroxy-2,3,4,5-tetrahydrodipicolinate -> H2O + NADP+ + 2,3,4,5-Tetrahydrodipicolinate  (cytosol)
   Genes: RTMO04203

5. Acetyl-CoA:L-2,3,4,5-tetrahydrodipicolinate N2-acetyltransferase, EC 2.3.1.89
   H2O + Acetyl-CoA + 2,3,4,5-Tetrahydrodipicolinate -> CoA + N-Acetyl-L-2-amino-6-oxopimelate  (cytosol)
   Genes: RTMO00846

6. Sulfate adenylyltransferase, EC 2.7.7.4
   ATP + H+ + Sulfate -> Pyrophosphate + Adenosine 5-phosphosulfate  (cytosol)
   Genes: RTMO06056